Organism: Rickettsia africae (strain ESF-5)

Sub-pathway: heme O from protoheme
Step 1 of 1: Protoheme IX farnesyltransferase, gene ctaB (RAF_ORF0436), UniProt C3PN58, EC 2.5.1.141
  heme b + (2E,6E)-farnesyl diphosphate + H2O = Fe(II)-heme o + diphosphate [RHEA:28070]
  Location: Cell membrane; Multi-pass membrane protein
  Evidence for the pathway: by sequence model

Pathway: heme O biosynthesis (porphyrin-containing compound metabolism) in Rickettsia africae (strain ESF-5).
